Curated chemical-gene interactions, Comparative Toxicogenomics Database
Organism: organism not stated

Interactions in context:
- the compound binds to and results in decreased activity of HCRTR2 protein (PMID 19656173)

Compound: Tetrahydroisoquinolines (MeSH D044005)
